Gluconeogenesis in Delftia acidovorans (strain DSM 14801 / SPH-1)

Class: Carbohydrate biosynthesis

Member: Fructose-1,6-bisphosphatase class 1, gene fbp (Daci_3263), UniProt A9BW85, EC 3.1.3.11
  beta-D-fructose 1,6-bisphosphate + H2O = beta-D-fructose 6-phosphate + phosphate [RHEA:11064]
  Cofactors: Mg(2+)
  Location: Cytoplasm
  Evidence for the pathway: by sequence model
Member: Triosephosphate isomerase, gene tpiA (Daci_5182), UniProt A9BNB6, EC 5.3.1.1
  D-glyceraldehyde 3-phosphate = dihydroxyacetone phosphate [RHEA:18585]
  Location: Cytoplasm
  Function: Involved in the gluconeogenesis. Catalyzes stereospecifically the conversion of dihydroxyacetone phosphate (DHAP) to D-glyceraldehyde-3-phosphate (G3P).
  Evidence for the pathway: by sequence model
